Text mining of the figure suggests these Homo sapiens genes: TGFBR2, CDH2, PDGFRB

Caption: Pericyte physical and biochemical interactions at the NVU. Pericytes are embedded within the basal lamina structure and project elongated processes that wrap endothelial cells, thus establishing specialized cell-cell contacts. These contacts are mainly from peg-socket types, where cell-cell contacts are established when pericyte cell membrane protrusion-like structures (pegs) are inserted into endothelial cell membrane invaginations (pockets) cells (outlined by dashed circles). The peg-socket contacts contain cell-to-cell junction proteins, such as N-cadherin and CX43 hemichannels. CX43 hemichannels form gap junctions that allow the biochemical exchange between pericytes and endothelial cells. In parallel, several autocrine and paracrine signaling pathways govern the interaction between pericytes and endothelial cells, such as the PDGFBB/PDGFRβ signaling pathway (paracrine pathway: PDGFBB secreted by endothelial cells binds to PDGFRβ expressed on pericytes), the TGFβ signaling pathway (paracrine and autocrine pathway: TGFβ secreted by endothelial cells and pericytes binds to TGFβR2 expressed on both cell types), the Ang1/Tie2 signaling pathway (paracrine pathway: Ang1 is secreted by pericytes binds to Tie2 expressed on endothelial cells), and the Notch signaling pathway (cleavage-induced signaling pathway: the sequential proteolytic cleavage and release in the intracellular space of the Notch intracellular domain (NICD) that translocates to the nucleus and controls downstream gene expression).
Paper: The Role of Pericytes in Neurovascular Unit Remodeling in Brain Disorders. Ayman ElAli, et al. Int J Mol Sci. 2014 Apr;15(4):6453-6474. PMC4013640, F2
Pathway figure: Pericyte physical and biochemical interactions at the NVU
